APOL5 (apolipoprotein L, 5)
Signalling relations curated in SPIKE. Organism: Homo sapiens.

Interacts with: GRB2 [PMID 17474147]; PIK3R1 [PMID 17474147]; CRK [PMID 17474147]; FYN [PMID 17474147]; ABL1 [PMID 17474147]; SRC [PMID 17474147]; NCK1 [PMID 17474147]